MNXR104545: Beta-Galactoside Alpha-2, 3-Sialyltransferase

Reaction: CMP + GD1a (homo sapiens) = Ganglioside GM1 (homo sapiens) + CMP-N-acetyl-beta-neuraminate
Not balanced or not checked.
Compounds:
- CMP (MNXM1103302; chebi:60377), C9H12N3O8P, charge -2, SMILES NC1=NC(=O)N([C@@H]2O[C@H](COP(=O)([O-])[O-])[C@@H](O)[C@H]2O)C=C1
- GD1a (homo sapiens) (MNXM8637; biggM:gd1a_hs), C67H111N4O39*, charge -2, SMILES [*]C(=O)N[C@@H](CO[C@@H]1O[C@H](CO)[C@@H](O[C@@H]2O[C@H](CO)[C@H](O[C@@H]3O[C@H](CO)[C@H](O)[C@H](O[C@@H]4O[C@H](CO)[C@H](O)[C@H](O[C@]5(C(=O)[O-])C[C@H](O)[C@@H](NC(C)=O)[C@H]([C@H](O)[C@H](O)CO)O5)[C@H]4O)[C@H]3NC(C)=O)[C@H](O[C@]3(C(=O)[O-])C[C@H](O)[C@@H](NC(C)=O)[C@H]([C@H](O)[C@H](O)CO)O3)[C@H]2O)[C@H](O)[C@H]1O)[C@H](O)/C=C/CCCCCCCCCCCCC
- Ganglioside GM1 (homo sapiens) (MNXM1103858; biggM:gm1_hs), C56H95N3O31*, charge -1, SMILES [*]C(=O)N[C@@H](CO[C@@H]1O[C@H](CO)[C@@H](O[C@@H]2O[C@H](CO)[C@H](O[C@@H]3O[C@H](CO)[C@H](O)[C@H](O[C@@H]4O[C@H](CO)[C@H](O)[C@H](O)[C@H]4O)[C@H]3NC(C)=O)[C@H](O[C@]3(C(=O)[O-])C[C@H](O)[C@@H](NC(C)=O)[C@H]([C@H](O)[C@H](O)CO)O3)[C@H]2O)[C@H](O)[C@H]1O)[C@H](O)/C=C/CCCCCCCCCCCCC
- CMP-N-acetyl-beta-neuraminate (MNXM1103953; chebi:57812), C20H29N4O16P, charge -2, SMILES CC(=O)N[C@H]1[C@H]([C@H](O)[C@H](O)CO)O[C@](OP(=O)([O-])OC[C@H]2O[C@@H](N3C=CC(N)=NC3=O)[C@H](O)[C@@H]2O)(C(=O)[O-])C[C@@H]1O

The same reaction in each source database:
- BiGG HMR_0837 (Beta-Galactoside Alpha-2, 3-Sialyltransferase): CMP C9H12N3O8P + H+ + GD1a (homo sapiens) = CMP-N-acetylneuraminate + Ganglioside GM1 (homo sapiens)
- BiGG ST3GAL22g (CMP-N-acetylneuraminate-beta-galactosamide-alpha-2,3-sialyltransferase, Golgi apparatus): H+ + CMP C9H12N3O8P + GD1a (homo sapiens) = CMP-N-acetylneuraminate + Ganglioside GM1 (homo sapiens)
